Organism: Cutibacterium acnes (strain DSM 16379 / KPA171202) (Propionibacterium acnes)

Sub-pathway: AMP from IMP
Step 1 of 2: Adenylosuccinate synthetase, gene purA (PPA1994), UniProt Q6A6A3, EC 6.3.4.4
  IMP + L-aspartate + GTP = N(6)-(1,2-dicarboxyethyl)-AMP + GDP + phosphate + 2 H(+) [RHEA:15753]
  Cofactors: Mg(2+)
  Location: Cytoplasm
  Function: Plays an important role in the de novo pathway of purine nucleotide biosynthesis. Catalyzes the first committed step in the biosynthesis of AMP from IMP.
  Evidence for the pathway: by sequence model

Pathway: AMP biosynthesis via de novo pathway (purine metabolism) in Cutibacterium acnes (strain DSM 16379 / KPA171202) (Propionibacterium acnes).
